ITPRIP, inositol 1,4,5-trisphosphate receptor interacting protein (Homo sapiens)

Lipid-related gene in the LIPID MAPS Proteome Database (LMP006770). Gene ID 85450. UniProt Q8IWB1.

Synonyms: DANGER; KIAA1754; bA127L20; bA127L20.2
Map Location: 10q25.1
Summary: This gene encodes a membrane-associated protein that binds the inositol 1,4,5-trisphosphate receptor (ITPR). The encoded protein enhances the sensitivity of ITPR to intracellular calcium signaling. Alternative splicing results in multiple transcript variants. [provided by RefSeq, Dec 2012]
GO component: membrane (IDA); plasma membrane (IEA)
Domains: Inositol 1,4,5-trisphosphate receptor-interacting protein; Inositol 1,4,5-trisphosphate receptor-interacting protein family; Mab-21 domain